Tricarboxylic acid cycle in Herpetosiphon aurantiacus (strain ATCC 23779 / DSM 785 / 114-95)

Class: Carbohydrate metabolism

Sub-pathway: succinate from succinyl-CoA (ligase route)
Step 1 of 1: Succinate--CoA ligase [ADP-forming] subunit beta, gene sucC (Haur_4569), UniProt A9B0I2, EC 6.2.1.5
  succinyl-CoA + ADP + phosphate => succinate + ATP + CoA [RHEA:17661]
  succinyl-CoA + GDP + phosphate => GTP + succinate + CoA [RHEA:22120]
  Cofactors: Mg(2+)
  Function: Succinyl-CoA synthetase functions in the citric acid cycle (TCA), coupling the hydrolysis of succinyl-CoA to the synthesis of either ATP or GTP and thus represents the only step of substrate-level phosphorylation in the TCA. The beta subunit provides nucleotide specificity of the enzyme and binds the substrate succinate, while the binding sites for coenzyme A and phosphate are found in the alpha subunit.
  Evidence for the pathway: by sequence model
